A drug

Properties
Formula: C30H37NO4
Exact mass: 475.2723
Mol weight: 475.62

Efficacy
Contraceptive, Progesterone receptor agonist/antagonist

Targets
NR3C3 (PGR)

Pathways of the targets
Oocyte meiosis (hsa04114)
Progesterone-mediated oocyte maturation (hsa04914)
Estrogen signaling pathway (hsa04915)

Interactions
Drug interaction

Name of this drug: Ulipristal acetate (JAN/USAN)
KEGG drug D09687
Also called: Ella (TN)

Classification
Anatomical Therapeutic Chemical (ATC) classification > G GENITO URINARY SYSTEM AND SEX HORMONES > G03 SEX HORMONES AND MODULATORS OF THE GENITAL SYSTEM > G03A HORMONAL CONTRACEPTIVES FOR SYSTEMIC USE > G03AD Emergency contraceptives > G03AD02 Ulipristal
Anatomical Therapeutic Chemical (ATC) classification > G GENITO URINARY SYSTEM AND SEX HORMONES > G03 SEX HORMONES AND MODULATORS OF THE GENITAL SYSTEM > G03X OTHER SEX HORMONES AND MODULATORS OF THE GENITAL SYSTEM > G03XB Progesterone receptor modulators > G03XB02 Ulipristal
USP drug classification > Contraceptives > Contraceptives, Other > Ulipristal
Target-based classification of drugs > Nuclear receptors > Estrogen like receptors > 3-Ketosteroid receptor > NR3C3 (PGR)
New drug approvals in the USA [br08319.html] > New molecular entities and new therapeutic biological products
New drug approvals in Europe [br08329.html] > European public assessment reports (EPAR) authorised medicine
New drug approvals in the USA, Europe and Japan [br08328.html] > Approval dates by FDA, EMA and PMDA

Comment
ATC code: G03AD02 G03XB02
Chemical structure group: DG00459
Product (DG00459): D09687<US>

Cross-references
CAS: 126784-99-4
PubChem: 124490427
ChEBI: 71025
PDB-CCD: 2S0[PDBj]
LigandBox: D09687
